MNXR199944: reaction in the MetaNetX namespace

Reaction: (L-2,3-diaminopropanoatel)adenylate (MNXM1559844) + a [SulM L-2,3-diaminopropanoate-carrier protein domain] (MNXM1563138) = a L-2,3-diaminopropanoyl-[SulM L-2,3-diaminopropanoate-carrier protein domain] (MNXM1562592) + H(+) (MNXM1) + AMP (MNXM728294)
Mass and charge balanced.
Compounds:
- (L-2,3-diaminopropanoatel)adenylate (MNXM1559844; metacycM:CPD-25890), C13H21N7O8P, charge 1, SMILES NC1=C2N=CN([C@@H]3O[C@H](COP(=O)([O-])OC(=O)[C@@H]([NH3+])C[NH3+])[C@@H](O)[C@H]3O)C2=NC=N1
- a [SulM L-2,3-diaminopropanoate-carrier protein domain] (MNXM1563138; metacycM:SulM-NRPS-L-2-3-DAP-Domain), C14H25N3O8PS*2, charge -1, SMILES [*]N[C@@H](COP(=O)([O-])OCC(C)(C)[C@@H](O)C(=O)NCCC(=O)NCCS)C([*])=O
- a L-2,3-diaminopropanoyl-[SulM L-2,3-diaminopropanoate-carrier protein domain] (MNXM1562592; metacycM:2-3-DAP-SulM), C17H33N5O9PS*2, charge 1, SMILES [*]N[C@@H](COP(=O)([O-])OCC(C)(C)[C@@H](O)C(=O)NCCC(=O)NCCSC(=O)[C@@H]([NH3+])C[NH3+])C([*])=O
- H(+) (MNXM1; mnx:PROTON), H, charge 1, SMILES [H+]
- AMP (MNXM728294; chebi:456215), C10H12N5O7P, charge -2, SMILES NC1=NC=NC2=C1N=CN2[C@@H]1O[C@H](COP(=O)([O-])[O-])[C@@H](O)[C@H]1O

The same reaction in each source database:
- MetaCyc RXN-23286: (L-2,3-diaminopropanoatel)adenylate + a [SulM L-2,3-diaminopropanoate-carrier protein domain] => a L-2,3-diaminopropanoyl-[SulM L-2,3-diaminopropanoate-carrier protein domain] + AMP + H+
